Secreted - unknown location
Organism: Homo sapiens
Source: HPA secretome, mainclass

Members (165):
ACP7, ADAM9, ADCK1, ADGRF1, ADM5, AEBP1, ALKAL1, ALKAL2, ANKDD1A, AOC3, ARB2A, BLTP2, BMP5, BPIFB4, C14orf93, C15orf61, C17orf67, C1QTNF8, C1QTNF9B, C2orf66, C2orf69, C3orf33, C6orf15, C9orf72, CCER2, CD44, CDCP2, CELA1, CER1, CES4A, CFC1, CFC1B, CHSY1, CLEC19A, CPXM2, CRHR2, CRISPLD1, CST9, CYB5D2, DEFB108B, DHRS13, DHRS4L2, DIPK2B, EGFL8, EGFLAM, ENDOD1, ENPP1, ENPP3, EPCIP, ERBB3
FAM131A, FAM180A, FAM3A, FGFR2, GASK1A, GATD1, GFOD1, GFOD2, GLB1L, GLB1L2, GLT1D1, GLTPD2, HHIPL1, HHLA1, IGFL4, IGSF10, IL17RA, IRX2-DT, ISLR, ITGBL1, KCNJ5-AS1, LAG3, LAIR2, LDLRAD2, LRCH3, LY6G5B, LY6G5C, LYG1, MEGF6, METTL24, MTRNR2L13, MTRNR2L3, MTRNR2L5, MTRNR2L7, MXRA5, MXRA7, NENF, NHLRC3, NPS, NRN1L, NT5DC3, NXPE3, OAF, OLFML1, OLFML2A, OLFML2B, P4HB, PAMR1, PAPLN, PCDHA1
PCDHA10, PCYOX1L, PDCD1LG2, PDGFRL, PLA2G2C, PLA2G2D, PLA2G2E, PLA2G5, PLAC9, PLOD3, PNLIPRP3, PODNL1, PRLH, PRSS12, PRSS36, PRSS42P, PRSS51, PRSS53, PRSS8, PSAPL1, PTEN, PTPRS, PTX4, PVR, R3HDML, RAET1G, RGMA, RNPEP, SBSN, SCGB1C1, SCGB1C2, SCGB2B2, SECTM1, SHE, SNED1, SPINK14, SPINK6, SPINK7, SPRING1, SRPX, SSC4D, TENT5B, TEX264, THEM6, THNSL2, THSD4, TLL2, TNFRSF25, TREML4, TSKU
TUFT1, TULP3, TWSG1, TXNDC16, UQCC6, UTS2B, VASN, VSTM2L, VSTM4, VWA3A, VWA7, VWC2L, VWCE, VWDE, WFDC12